Dimethylallyl diphosphate biosynthesis in Anaeromyxobacter sp. (strain K)

Class: Isoprenoid biosynthesis

Sub-pathway: dimethylallyl diphosphate from (2E)-4-hydroxy-3-methylbutenyl diphosphate
Step 1 of 1: 4-hydroxy-3-methylbut-2-enyl diphosphate reductase, gene ispH (AnaeK_2348), UniProt B4UEK4, EC 1.17.7.4
  isopentenyl diphosphate + 2 oxidized [2Fe-2S]-[ferredoxin] + H2O = (2E)-4-hydroxy-3-methylbut-2-enyl diphosphate + 2 reduced [2Fe-2S]-[ferredoxin] + 2 H(+) [RHEA:24488]
  dimethylallyl diphosphate + 2 oxidized [2Fe-2S]-[ferredoxin] + H2O = (2E)-4-hydroxy-3-methylbut-2-enyl diphosphate + 2 reduced [2Fe-2S]-[ferredoxin] + 2 H(+) [RHEA:24825]
  Cofactors: [4Fe-4S] cluster
  Function: Catalyzes the conversion of 1-hydroxy-2-methyl-2-(E)-butenyl 4-diphosphate (HMBPP) into a mixture of isopentenyl diphosphate (IPP) and dimethylallyl diphosphate (DMAPP). Acts in the terminal step of the DOXP/MEP pathway for isoprenoid precursor biosynthesis.
  Evidence for the pathway: by sequence model
